A mathematical model (Homo sapiens)

Compartments: compartment (size 1)

Species
- VII:TF: symbol VII_TF; initial 0.001
- VIIa:TF: symbol VIIa_TF; initial 0
- Xa: initial 0
- X: initial 1
- II: initial 1
- IIa: initial 0
- Xa:Va:PL: symbol Xa_Va_PL; initial 0
- I: initial 1
- Ia: initial 0
- V: initial 1
- Va: initial 0
- VIII: initial 1
- VIIIa: initial 0
- IX: initial 1
- IXa: initial 0
- IXa:VIIIa:PL: symbol IXa_VIIIa_PL; initial 1e-06
- PL: initial 0
- Va:Xa: symbol Va_Xa; initial 0
- VIIIa:IXa: symbol VIIIa_IXa; initial 0
- TF: initial 1
- VII: initial 1
- ATIII: initial 0
- VIIa:TF:ATIII: symbol VIIa_TF_ATIII; initial 0
- Xa:ATIII: symbol Xa_ATIII; initial 0
- IIa:ATIII: symbol IIa_ATIII; initial 0
- TFPI: initial 0
- VIIa:TF:Xa:TFPI: symbol VIIa_TF_Xa_TFPI; initial 0
- Xa:TFPI: symbol Xa_TFPI; initial 0

Reactions
1. R01: VII:TF => VIIa:TF
   modifier: Xa (raises the rate)
   rate = compartment * Modifier_Function(R01_Kcat, Xa, VII_TF, R01_Km)
2. R02: X => Xa
   modifier: VIIa:TF (raises the rate)
   rate = compartment * Modifier_Function(R02_Kcat, VIIa_TF, X, R02_Km)
3. R03: II => IIa
   modifier: Xa (raises the rate)
   rate = compartment * Modifier_Function(R03_Kcat, Xa, II, R03_Km)
4. R04: II => IIa
   modifier: Xa:Va:PL (raises the rate)
   rate = compartment * Modifier_Function(R04_Kcat, Xa_Va_PL, II, R04_Km)
5. R05: I => Ia
   modifier: IIa (raises the rate)
   rate = compartment * Modifier_Function(R05_Kcat, IIa, I, R05_Km)
6. R06: V => Va
   modifier: IIa (raises the rate)
   rate = compartment * Modifier_Function(R06_Kcat, IIa, V, R06_Km)
7. R07: VIII => VIIIa
   modifier: IIa (raises the rate)
   rate = compartment * Modifier_Function(R07_Kcat, IIa, VIII, R07_Km)
8. R08: IX => IXa
   modifier: VII:TF (raises the rate)
   rate = compartment * Modifier_Function(R08_Kcat, VII_TF, IX, R08_Km)
9. R09: X => Xa
   modifier: IXa:VIIIa:PL (raises the rate)
   rate = compartment * Modifier_Function(R09_Kcat, IXa_VIIIa_PL, X, R09_Km)
10. R10: Va + Xa => Va:Xa
   modifier: PL (raises the rate)
   rate = compartment * Modifier_function_2(R10_K, PL, Va, Xa)
11. R11: VIIIa + IXa => VIIIa:IXa
   modifier: PL (raises the rate)
   rate = compartment * Modifier_function_2(R11_K, PL, VIIIa, IXa)
12. R12: VII + TF => VII:TF
   rate = compartment * R12_K * VII * TF
13. R13: VIIa:TF + ATIII => VIIa:TF:ATIII
   rate = compartment * R13_K * VIIa_TF * ATIII
14. R14: IIa + ATIII => IIa:ATIII
   rate = compartment * R14_K * IIa * ATIII
15. R15: Xa + ATIII => Xa:ATIII
   rate = compartment * R15_K * Xa * ATIII
16. R16: Xa + TFPI => TFPI
   rate = compartment * R16_K * Xa * TFPI
17. R17: VIIa:TF + Xa:TFPI => VIIa:TF:Xa:TFPI
   rate = compartment * R17_K * VIIa_TF * Xa_TFPI

Functions
- Modifier_Function(kcat, modifier, substrate, Km) = kcat * modifier * substrate / (Km + substrate)
- Modifier_function_2(kcat, mod, sub1, sub2) = kcat * mod * sub1 * sub2

Parameters
R01_Kcat = 39.6; R01_Km = 0.0093; R02_Kcat = 103; R02_Km = 0.38; R03_Kcat = 2.25; R03_Km = 0.058; R04_Kcat = 1700; R04_Km = 1; R05_Kcat = 5040; R05_Km = 7.2; R06_Kcat = 27; R06_Km = 0.141
R07_Kcat = 60; R07_Km = 0.02; R08_Kcat = 34; R08_Km = 0.133; R09_Kcat = 1740; R09_Km = 0.19; R10_K = 100000; R11_K = 10000; R12_K = 2; R13_K = 2.7e-10; R14_K = 0.35; R15_K = 0.11
R16_K = 1000; R17_K = 640

This is Khanin1998 - Mathematical Model of Blood Coagulation Prothrombin Time Test (BioModels MODEL1806120001).

Organism: Homo sapiens
Publication: PMID 9645916
Annotated as: GO:0007596, NCIT:C62656

Blood coagulation model for prothrombin time test.